Type: protein
Organism: Homo sapiens

Targets:
[this protein] up-regulates the quantity of biliverdin(2-) (small molecule) by chemical modification. PMID 7929092
[this protein] down-regulates the quantity of bilirubin(2-) (small molecule) by chemical modification. PMID 7929092
[this protein] up-regulates PRKCB by phosphorylation at Thr500. PMID 17227757

Regulator: BLVRA
Identifier: P53004
Protein name: Biliverdin reductase A